# L-phenylalanine
Type: metabolite

Targets:
- GPR139 [GPR139] (agonist; pKi 3.1; human; PMID 26349500)
- GPR139 [GPR139] (agonist; pEC50 3.5; human; PMID 24826842)
- GPR139 [GPR139] (agonist; pIC50 4.5; human; PMID 26349500)